# USP2 (ubiquitin specific peptidase 2)

Organism: Homo sapiens
Source: PhosphoSitePlus regulatory sites

Modified sites with a known effect (4):
- S2 phosphorylation: ______MsQLSSTLK | function: molecular association, regulation | process: DNA repair, induced | protein binding: RECQL4 (induced) | other binding: DNA (induced) | PMID 36436562
- T137 phosphorylation: YDQGVTLtQKLDSQS | function: molecular association, regulation | process: DNA repair, induced | protein binding: RECQL4 (induced) | other binding: DNA (induced) | PMID 36436562
- S207 phosphorylation: ENYGRKGsASQVPSQ | function: molecular association, regulation | note: disassociation of phosphorylated R-SMADs from the receptor complex;  USP2a promotes TGF-beta-induced EMT and metastasis | PMID 29490279
- S225 phosphorylation: SRVPEIIsPTYRPIG | function: molecular association, regulation | note: disassociation of phosphorylated R-SMADs from the receptor complex;  USP2a promotes TGF-beta-induced EMT and metastasis | PMID 29490279

Protein type: DEUBIQUITINASE; EC 3.4.19.12; Protease; Ubiquitin-specific protease
UniProt: O75604
